PASK (PAS domain containing serine/threonine kinase)
Signalling relations curated in SPIKE. Organism: Homo sapiens.

Interacts with: FBL (Y2H) [PMID 17145710, 17353931]; ARFGEF3 (IP) [PMID 17353931]; PASK (IP) [PMID 17353931]; PASK (IP) [PMID 17353931]; WDR5 (Y2H) [PMID 17145710, 17353931]; STK16 (Y2H) [PMID 17145710, 17353931]; CTBP2 (IP) [PMID 16713569]; PSMB1 (Y2H) [PMID 17145710, 17353931]; DCHS1 (IP) [PMID 17353931]